Reaction: H2O + D-Galactosyl-N-acetyl-D-galactosaminyl-(N-acetylneuraminyl)-D- galactosyl-D-glucosylceramide <-> N-Acetylneuraminate + GA1 (SABIO-RK)
MetaNetX Reaction: MNXR128748
Rhea Reaction: 48072 48075 48073 48074

Also curated for: Homo sapiens EC 3.2.1.18 exo-alpha-sialidase (PMID 14613940).